Pathway figure: Proposed metabolic pathway demonstrating the dual oxidase/reductase activity of ECAKR4-1 involved in glyphosate metabolism in E
Paper: Aldo-keto Reductase Metabolizes Glyphosate and Confers Glyphosate Resistance in Echinochloa colona. Lang Pan, et al. Plant Physiol. 2019 Dec;181(4):1519-1534. PMC6878027, F7

Caption: Proposed metabolic pathway demonstrating the dual oxidase/reductase activity of ECAKR4-1 involved in glyphosate metabolism in E. colona. Glyphosate is oxidized to AMPA by EcAKR4-1 using NADP+ as a cofactor, and meanwhile cinnamaldehyde is reduced to cinnamyl alcohol, regenerating NADP+. Glyoxylate produced by glyphosate oxidation is further converted to Gly by transaminase coupled with l-Glu oxidation to 2-oxoglutarate. “X” indicates cleavage of the C-N bond in the glyphosate molecule. Please note that our structural modeling (), in vitro glyphosate metabolism by E. coli–expressed EcAKR4-1 (), and metabolomics of EcAKR4-1 transgenic rice () are consistent with the proposed step for glyphosate conversion to AMPA. Further conversion of glyoxylate to Gly was only based on the metabolomic analysis of EcAKR4-1 transgenic rice (). Nevertheless, further experimental validation is needed for the proposed pathway.
